MNXR171669: reaction in the MetaNetX namespace

Reaction: UDP + malvidin 3-O-beta-D-glucoside = UDP-alpha-D-glucose + malvidin
Mass and charge balanced.
Compounds:
- UDP (MNXM1102128; chebi:58223), C9H11N2O12P2, charge -3, SMILES O=C1C=CN([C@@H]2O[C@H](COP(=O)([O-])OP(=O)([O-])[O-])[C@@H](O)[C@H]2O)C(=O)N1
- malvidin 3-O-beta-D-glucoside (MNXM1364368; chebi:144782), C23H24O12, charge 0, SMILES COC1=CC(C2=[O+]C3=CC(O)=CC([O-])=C3C=C2O[C@@H]2O[C@H](CO)[C@@H](O)[C@H](O)[C@H]2O)=CC(OC)=C1O
- UDP-alpha-D-glucose (MNXM1364019; chebi:58885), C15H22N2O17P2, charge -2, SMILES O=C1C=CN([C@@H]2O[C@H](COP(=O)([O-])OP(=O)([O-])O[C@H]3O[C@H](CO)[C@@H](O)[C@H](O)[C@H]3O)[C@@H](O)[C@H]2O)C(=O)N1
- malvidin (MNXM61044; chebi:144781), C17H13O7, charge -1, SMILES COC1=CC(C2=[O+]C3=CC(O)=CC([O-])=C3C=C2[O-])=CC(OC)=C1O

The same reaction in each source database:
- Rhea 61512: malvidin + UDP-alpha-D-glucose = malvidin 3-O-beta-D-glucoside + UDP
